GA28 (cpd24624) in ModelSEED biochemistry

formula C20H23O8, charge -3, mass 394.0; SMILES C=C1C[C@]23C[C@@]1(O)CC[C@H]2[C@]1(C(=O)[O-])CC[C@H](O)[C@@](C)(C(=O)[O-])[C@H]1[C@@H]3C(=O)[O-]; InChIKey YPZCOEDTKIYBEB-ZVBXRXONSA-K

Synonyms: gibberellin A28

MetaCyc CPD-6225

Formed in:
- O2 + 2-Oxoglutarate + GA17 => CO2 + Succinate + GA28 (rxn24173, EC 1.14.11.-)
Consumed in:
- O2 + 2-Oxoglutarate + GA28 => CO2 + Succinate + (2betaOH)-GA28 (rxn24174, EC 1.14.11.-)